Caption: Proposed model of LH-mediated regulation of MTOR signaling in luteal cells. The results described are consistent with the model in which LH activates the LH receptor and adenylyl cyclase, which leads to an increase in cAMP. As a result, there is an increase in the phosphorylation and inactivation of GSK3B. At the same time, there is a reduction in the activation of AMPK. These events reduce the activity of the TSC, allowing MTOR to phosphorylate components of the translational apparatus, S6K1 and 4EBP1. Treatment with rapamycin inhibits MTOR activation without altering progesterone secretion. Treatment with AICAR activates AMPK, inhibits MTOR phosphorylation of S6K1, and inhibits progesterone secretion. The results suggest that LH uses a unique pathway to activate MTOR signaling in bovine luteal cells, but the rapamycin-sensitive MTOR signaling pathway does not contribute to corpus luteum progesterone synthesis.
Paper: Luteinizing Hormone Stimulates Mammalian Target of Rapamycin Signaling in Bovine Luteal Cells via Pathways Independent of AKT and Mitogen-Activated Protein Kinase: Modulation of Glycogen Synthase Kinase 3 and AMP-Activated Protein Kinase. Xiaoying Hou, et al. Endocrinology. 2010 Jun;151(6):2846-2857. PMC2875818, F8
Pathway figure: Proposed model of LH-mediated regulation of MTOR signaling in luteal cells
